SynGO synapse annotation of Psd
GO-CAM causal activity model. Organism: Rattus norvegicus.
Rationale: EFA6A promotes spine formation through ARF6 activation in cultured hippocampal neurons. Knockdown of EFA6A and ARF 21/2/2018 Pim Fig.3: "EFA6A promotes spine formation through ARF6 activation" - " Consistently, EFA6A E242K caused an increase in the length of dendritic protrusions and decreases in protrusion width and PSD-95 localization in spines (Fig. 3E-J). These results suggest that EFA6A promotes spine formation in an ARF6-dependent manner."6 in cultured hippocampal neurons by siRNA results in a decrease in the density of dendritic spines. Fig.4: "The C-terminal (PH+C) region of EFA6A leads to an increase in spine density" - This is caused by an increase in formation of filopodia and is shown to be independent of ARF6. Fig.5: "Knockdown of EFA6A and ARF6 by siRNA results in a decrease in spine formation" - Knockdown of ARF6 in cultured neurons (DIV 13-16) led to a decrease in spine density, with a concomitant increase in filopodia density (Fig. 5A-D), probably because of a reduced filopodia-to-spine conversion...Knockdown of EFA6A also resulted in similar changes, although to a lesser extent in some parameters, compared with ARF6 knockdown (Fig. 5A-J)." Note: since EFA6A is believed to act via ARF6 via actin cytoskeleton (Rac1 mediated) I think the regulation is from going from a filopodium to a spine. I do not consider the filopodium a synapse. Hence, I categorized the role of EFA6A in synapse assembly rather synapse maturation.. Experimental description: Materials and Methods Hippocampal neuron culture, transfection, and immunocytochemistry. Cultured hippocampal neurons were prepared from embryonic day 18 rat brain. Expression and small interfering RNA constructs. Full-length EFA6A (rat and human), ARF1, ARF3, and ARF5 (human), and ARF6 (rat) were amplified by PCR from human and rat brain cDNAs. 22/05/2018 Pim - Accession was retrieved after blast of the reviewed mouse Psd (Efa6a) sequence.

Annotated activities:
1. activity of Psd [PMID 16672654]
   part of: regulation of postsynapse assembly (occurs in hippocampal formation) [PMID 16672654]

Gene products: Psd